Nuclear envelope rupture: little holes, big openings
Nuclear envelope rupture: little holes, big openings. Emily M. Hatch. Curr Opin Cell Biol. 2018 Jun;52:66-72. PMC5988944, F3

(a) Micronucleus model of cGAS-STING activation. Disruption of the micronucleus NE causes accumulation and activation of cGAS, which initiates interferon and pro-inflammatory responses via cGAMP production and STING activation. (b) Senescence model of cGAS-STING activation. Increased NE instability during senescence leads to budding off of nucleus material, association of chromatin with autophagosomes, and generation of cytoplasmic chromatin fragments that accumulate and activate cGAS, which initiates the senescence-associated secretory phenotype via STING. CCF = cytoplasmic chromatin fragments; cGAMP = cyclic GMP-AMP; cGAS = cyclic GMP-AMP Synthase; IFN = interferon response; Infl = pro inflammatory pathway activation; MN = micronuclei; NE = nuclear envelope; SASP = senescence-associated secretory phenotype; STING = stimulator of interferon genes.
